HES6: pathway-derived functional interactions
Reactome functional interaction network. Organism: Homo sapiens.

- HES6 acts on and is inhibited (-) by [activation, inhibition] PARP1, TLE1.
- HES6 is acted on by [expression control] EP300, SREBF1.
- HES6 is inhibited by (-) [inhibition, same complex, shared input] HES1.